MNXR205084: reaction in the MetaNetX namespace

Reaction: (7Z)-hexadecenoyl-CoA (MNXM1101255) + sn-glycerol 3-phosphate (MNXM66) = 1-Acylglycerol-3P-7-Hexade (MNXM1560504) + CoA (MNXM727276)
Mass and charge balanced.
Compounds:
- (7Z)-hexadecenoyl-CoA (MNXM1101255; chebi:87698), C37H60N7O17P3S, charge -4, SMILES CCCCCCCC/C=C\CCCCCC(=O)SCCNC(=O)CCNC(=O)[C@H](O)C(C)(C)COP(=O)([O-])OP(=O)([O-])OC[C@H]1O[C@@H](N2C=NC3=C2N=CN=C3N)[C@H](O)[C@@H]1OP(=O)([O-])[O-]
- sn-glycerol 3-phosphate (MNXM66; chebi:57597), C3H7O6P, charge -2, SMILES O=P([O-])([O-])OC[C@H](O)CO
- 1-Acylglycerol-3P-7-Hexade (MNXM1560504; vmhM:M00461), C19H35O7P, charge -2, SMILES CCCCCCCCC=CCCCCCC(=O)OC[C@H](O)COP(=O)([O-])[O-]
- CoA (MNXM727276; chebi:57287), C21H32N7O16P3S, charge -4, SMILES CC(C)(COP(=O)([O-])OP(=O)([O-])OC[C@H]1O[C@@H](N2C=NC3=C2N=CN=C3N)[C@H](O)[C@@H]1OP(=O)([O-])[O-])[C@@H](O)C(=O)NCCC(=O)NCCS

The same reaction in each source database:
- VMH HMR_0495: Glycerol 3-phosphate + 7Z-Hexadecenoyl Coenzyme A => Coenzyme A + 1-Acylglycerol-3P-7-Hexade
